SBML model, repository arakkkkk/testrepo: Sivakumar2011 - Notch Signaling Pathway (part 5 of 5)

Organism: Mammalia
Publication: PMID 21978399
Annotated as: GO:0007219

Sivakumar2011 - Notch Signaling Pathway
Notch is a transmembrane receptor that mediates local cell-cell communication and coordinates a signaling cascade. It plays a key role in modulating cell fate decisions throughout the development of invertebrate and vertebrate species and the misregulation leads to a number of human diseases.
References:
Notch signaling: from the outside in.
Notch signaling in hematopoiesis and early lymphocyte development.
An overview of the Notch signalling pathway.
Notch and cancer: best to avoid the ups and downs.
Notch signaling: control of cell communication and cell fate.
This model is described in the article:
A systems biology approach to model neural stem cell regulation by notch, shh, wnt, and EGF signaling pathways.
Sivakumar KC, Dhanesh SB, Shobana S, James J, Mundayoor S.
Omics: a Journal of Integrative Biology. 2011; 15(10):729-737
Abstract:
The Notch, Sonic Hedgehog (Shh), Wnt, and EGF pathways have long been known to influence cell fate specification in the developing nervous system. Here we attempted to evaluate the contemporary knowledge about neural stem cell differentiation promoted by various drug-based regulations through a systems biology approach. Our model showed the phenomenon of DAPT-mediated antagonism of Enhancer of split [E(spl)] genes and enhancement of Shh target genes by a SAG agonist that were effectively demonstrated computationally and were consistent with experimental studies. However, in the case of model simulation of Wnt and EGF pathways, the model network did not supply any concurrent results with experimental data despite the fact that drugs were added at the appropriate positions. This paves insight into the potential of crosstalks between pathways considered in our study. Therefore, we manually developed a map of signaling crosstalk, which included the species connected by representatives from Notch, Shh, Wnt, and EGF pathways and highlighted the regulation of a single target gene, Hes-1, based on drug-induced simulations. These simulations provided results that matched with experimental studies. Therefore, these signaling crosstalk models complement as a tool toward the discovery of novel regulatory processes involved in neural stem cell maintenance, proliferation, and differentiation during mammalian central nervous system development. To our knowledge, this is the first report of a simple crosstalk map that highlights the differential regulation of neural stem cell differentiation and underscores the flow of positive and negative regulatory signals modulated by drugs.

289. cis_transportO6: cis_;Notch_:8/GNb3Fa;Notch_:9/;Notch_:12 => medial_;Notch_:8/GNb3Fa;Notch_:9/;Notch_:12
   rate = cis_transport_O6 * s1_cis_sO6
290. cis_transportO7: cis_;Notch_:8/GNb3Fa;Notch_:9/Fa;Notch_:12 => medial_;Notch_:8/GNb3Fa;Notch_:9/Fa;Notch_:12
   rate = cis_transport_O7 * s1_cis_sO7
291. cis_transportO8: cis_;Notch_:8/GNb3Fa;Notch_:9/GNb3Fa;Notch_:12 => medial_;Notch_:8/GNb3Fa;Notch_:9/GNb3Fa;Notch_:12
   rate = cis_transport_O8 * s1_cis_sO8
292. cis_transportO15: cis_Fa;Notch_:8/GNb3Fa;Notch_:9/;Notch_:12 => medial_Fa;Notch_:8/GNb3Fa;Notch_:9/;Notch_:12
   rate = cis_transport_O15 * s1_cis_sO15
293. cis_transportO16: cis_Fa;Notch_:8/GNb3Fa;Notch_:9/Fa;Notch_:12 => medial_Fa;Notch_:8/GNb3Fa;Notch_:9/Fa;Notch_:12
   rate = cis_transport_O16 * s1_cis_sO16
294. cis_transportO17: cis_Fa;Notch_:8/GNb3Fa;Notch_:9/GNb3Fa;Notch_:12 => medial_Fa;Notch_:8/GNb3Fa;Notch_:9/GNb3Fa;Notch_:12
   rate = cis_transport_O17 * s1_cis_sO17
295. cis_transportO24: cis_GNb3Fa;Notch_:8/GNb3Fa;Notch_:9/;Notch_:12 => medial_GNb3Fa;Notch_:8/GNb3Fa;Notch_:9/;Notch_:12
   rate = cis_transport_O24 * s1_cis_sO24
296. cis_transportO25: cis_GNb3Fa;Notch_:8/GNb3Fa;Notch_:9/Fa;Notch_:12 => medial_GNb3Fa;Notch_:8/GNb3Fa;Notch_:9/Fa;Notch_:12
   rate = cis_transport_O25 * s1_cis_sO25
297. medial_transportO0: medial_;Notch_:8/;Notch_:9/;Notch_:12 => trans_;Notch_:8/;Notch_:9/;Notch_:12
   rate = medial_transport_O0 * s1_medial_sO0
298. medial_transportO3: medial_;Notch_:8/Fa;Notch_:9/;Notch_:12 => trans_;Notch_:8/Fa;Notch_:9/;Notch_:12
   rate = medial_transport_O3 * s1_medial_sO3
299. medial_transportO1: medial_;Notch_:8/;Notch_:9/Fa;Notch_:12 => trans_;Notch_:8/;Notch_:9/Fa;Notch_:12
   rate = medial_transport_O1 * s1_medial_sO1
300. medial_transportO4: medial_;Notch_:8/Fa;Notch_:9/Fa;Notch_:12 => trans_;Notch_:8/Fa;Notch_:9/Fa;Notch_:12
   rate = medial_transport_O4 * s1_medial_sO4
301. medial_transportO2: medial_;Notch_:8/;Notch_:9/GNb3Fa;Notch_:12 => trans_;Notch_:8/;Notch_:9/GNb3Fa;Notch_:12
   rate = medial_transport_O2 * s1_medial_sO2
302. medial_transportO5: medial_;Notch_:8/Fa;Notch_:9/GNb3Fa;Notch_:12 => trans_;Notch_:8/Fa;Notch_:9/GNb3Fa;Notch_:12
   rate = medial_transport_O5 * s1_medial_sO5
303. medial_transportO9: medial_Fa;Notch_:8/;Notch_:9/;Notch_:12 => trans_Fa;Notch_:8/;Notch_:9/;Notch_:12
   rate = medial_transport_O9 * s1_medial_sO9
304. medial_transportO12: medial_Fa;Notch_:8/Fa;Notch_:9/;Notch_:12 => trans_Fa;Notch_:8/Fa;Notch_:9/;Notch_:12
   rate = medial_transport_O12 * s1_medial_sO12
305. medial_transportO10: medial_Fa;Notch_:8/;Notch_:9/Fa;Notch_:12 => trans_Fa;Notch_:8/;Notch_:9/Fa;Notch_:12
   rate = medial_transport_O10 * s1_medial_sO10
306. medial_transportO13: medial_Fa;Notch_:8/Fa;Notch_:9/Fa;Notch_:12 => trans_Fa;Notch_:8/Fa;Notch_:9/Fa;Notch_:12
   rate = medial_transport_O13 * s1_medial_sO13
307. medial_transportO11: medial_Fa;Notch_:8/;Notch_:9/GNb3Fa;Notch_:12 => trans_Fa;Notch_:8/;Notch_:9/GNb3Fa;Notch_:12
   rate = medial_transport_O11 * s1_medial_sO11
308. medial_transportO14: medial_Fa;Notch_:8/Fa;Notch_:9/GNb3Fa;Notch_:12 => trans_Fa;Notch_:8/Fa;Notch_:9/GNb3Fa;Notch_:12
   rate = medial_transport_O14 * s1_medial_sO14
309. medial_transportO18: medial_GNb3Fa;Notch_:8/;Notch_:9/;Notch_:12 => trans_GNb3Fa;Notch_:8/;Notch_:9/;Notch_:12
   rate = medial_transport_O18 * s1_medial_sO18
310. medial_transportO21: medial_GNb3Fa;Notch_:8/Fa;Notch_:9/;Notch_:12 => trans_GNb3Fa;Notch_:8/Fa;Notch_:9/;Notch_:12
   rate = medial_transport_O21 * s1_medial_sO21
311. medial_transportO19: medial_GNb3Fa;Notch_:8/;Notch_:9/Fa;Notch_:12 => trans_GNb3Fa;Notch_:8/;Notch_:9/Fa;Notch_:12
   rate = medial_transport_O19 * s1_medial_sO19
312. medial_transportO22: medial_GNb3Fa;Notch_:8/Fa;Notch_:9/Fa;Notch_:12 => trans_GNb3Fa;Notch_:8/Fa;Notch_:9/Fa;Notch_:12
   rate = medial_transport_O22 * s1_medial_sO22
313. medial_transportO20: medial_GNb3Fa;Notch_:8/;Notch_:9/GNb3Fa;Notch_:12 => trans_GNb3Fa;Notch_:8/;Notch_:9/GNb3Fa;Notch_:12
   rate = medial_transport_O20 * s1_medial_sO20
314. medial_transportO23: medial_GNb3Fa;Notch_:8/Fa;Notch_:9/GNb3Fa;Notch_:12 => trans_GNb3Fa;Notch_:8/Fa;Notch_:9/GNb3Fa;Notch_:12
   rate = medial_transport_O23 * s1_medial_sO23
315. medial_transportO6: medial_;Notch_:8/GNb3Fa;Notch_:9/;Notch_:12 => trans_;Notch_:8/GNb3Fa;Notch_:9/;Notch_:12
   rate = medial_transport_O6 * s1_medial_sO6
316. medial_transportO7: medial_;Notch_:8/GNb3Fa;Notch_:9/Fa;Notch_:12 => trans_;Notch_:8/GNb3Fa;Notch_:9/Fa;Notch_:12
   rate = medial_transport_O7 * s1_medial_sO7
317. medial_transportO8: medial_;Notch_:8/GNb3Fa;Notch_:9/GNb3Fa;Notch_:12 => trans_;Notch_:8/GNb3Fa;Notch_:9/GNb3Fa;Notch_:12
   rate = medial_transport_O8 * s1_medial_sO8
318. medial_transportO15: medial_Fa;Notch_:8/GNb3Fa;Notch_:9/;Notch_:12 => trans_Fa;Notch_:8/GNb3Fa;Notch_:9/;Notch_:12
   rate = medial_transport_O15 * s1_medial_sO15
319. medial_transportO16: medial_Fa;Notch_:8/GNb3Fa;Notch_:9/Fa;Notch_:12 => trans_Fa;Notch_:8/GNb3Fa;Notch_:9/Fa;Notch_:12
   rate = medial_transport_O16 * s1_medial_sO16
320. medial_transportO17: medial_Fa;Notch_:8/GNb3Fa;Notch_:9/GNb3Fa;Notch_:12 => trans_Fa;Notch_:8/GNb3Fa;Notch_:9/GNb3Fa;Notch_:12
   rate = medial_transport_O17 * s1_medial_sO17
321. medial_transportO24: medial_GNb3Fa;Notch_:8/GNb3Fa;Notch_:9/;Notch_:12 => trans_GNb3Fa;Notch_:8/GNb3Fa;Notch_:9/;Notch_:12
   rate = medial_transport_O24 * s1_medial_sO24
322. medial_transportO25: medial_GNb3Fa;Notch_:8/GNb3Fa;Notch_:9/Fa;Notch_:12 => trans_GNb3Fa;Notch_:8/GNb3Fa;Notch_:9/Fa;Notch_:12
   rate = medial_transport_O25 * s1_medial_sO25
323. trans_transportO0: trans_;Notch_:8/;Notch_:9/;Notch_:12 => TGN_;Notch_:8/;Notch_:9/;Notch_:12
   rate = trans_transport_O0 * s1_trans_sO0
324. trans_transportO3: trans_;Notch_:8/Fa;Notch_:9/;Notch_:12 => TGN_;Notch_:8/Fa;Notch_:9/;Notch_:12
   rate = trans_transport_O3 * s1_trans_sO3
325. trans_transportO1: trans_;Notch_:8/;Notch_:9/Fa;Notch_:12 => TGN_;Notch_:8/;Notch_:9/Fa;Notch_:12
   rate = trans_transport_O1 * s1_trans_sO1
326. trans_transportO4: trans_;Notch_:8/Fa;Notch_:9/Fa;Notch_:12 => TGN_;Notch_:8/Fa;Notch_:9/Fa;Notch_:12
   rate = trans_transport_O4 * s1_trans_sO4
327. trans_transportO2: trans_;Notch_:8/;Notch_:9/GNb3Fa;Notch_:12 => TGN_;Notch_:8/;Notch_:9/GNb3Fa;Notch_:12
   rate = trans_transport_O2 * s1_trans_sO2
328. trans_transportO5: trans_;Notch_:8/Fa;Notch_:9/GNb3Fa;Notch_:12 => TGN_;Notch_:8/Fa;Notch_:9/GNb3Fa;Notch_:12
   rate = trans_transport_O5 * s1_trans_sO5
329. trans_transportO9: trans_Fa;Notch_:8/;Notch_:9/;Notch_:12 => TGN_Fa;Notch_:8/;Notch_:9/;Notch_:12
   rate = trans_transport_O9 * s1_trans_sO9
330. trans_transportO12: trans_Fa;Notch_:8/Fa;Notch_:9/;Notch_:12 => TGN_Fa;Notch_:8/Fa;Notch_:9/;Notch_:12
   rate = trans_transport_O12 * s1_trans_sO12
331. trans_transportO10: trans_Fa;Notch_:8/;Notch_:9/Fa;Notch_:12 => TGN_Fa;Notch_:8/;Notch_:9/Fa;Notch_:12
   rate = trans_transport_O10 * s1_trans_sO10
332. trans_transportO13: trans_Fa;Notch_:8/Fa;Notch_:9/Fa;Notch_:12 => TGN_Fa;Notch_:8/Fa;Notch_:9/Fa;Notch_:12
   rate = trans_transport_O13 * s1_trans_sO13
333. trans_transportO11: trans_Fa;Notch_:8/;Notch_:9/GNb3Fa;Notch_:12 => TGN_Fa;Notch_:8/;Notch_:9/GNb3Fa;Notch_:12
   rate = trans_transport_O11 * s1_trans_sO11
334. trans_transportO14: trans_Fa;Notch_:8/Fa;Notch_:9/GNb3Fa;Notch_:12 => TGN_Fa;Notch_:8/Fa;Notch_:9/GNb3Fa;Notch_:12
   rate = trans_transport_O14 * s1_trans_sO14
335. trans_transportO18: trans_GNb3Fa;Notch_:8/;Notch_:9/;Notch_:12 => TGN_GNb3Fa;Notch_:8/;Notch_:9/;Notch_:12
   rate = trans_transport_O18 * s1_trans_sO18
336. trans_transportO21: trans_GNb3Fa;Notch_:8/Fa;Notch_:9/;Notch_:12 => TGN_GNb3Fa;Notch_:8/Fa;Notch_:9/;Notch_:12
   rate = trans_transport_O21 * s1_trans_sO21
337. trans_transportO19: trans_GNb3Fa;Notch_:8/;Notch_:9/Fa;Notch_:12 => TGN_GNb3Fa;Notch_:8/;Notch_:9/Fa;Notch_:12
   rate = trans_transport_O19 * s1_trans_sO19
338. trans_transportO22: trans_GNb3Fa;Notch_:8/Fa;Notch_:9/Fa;Notch_:12 => TGN_GNb3Fa;Notch_:8/Fa;Notch_:9/Fa;Notch_:12
   rate = trans_transport_O22 * s1_trans_sO22
339. trans_transportO20: trans_GNb3Fa;Notch_:8/;Notch_:9/GNb3Fa;Notch_:12 => TGN_GNb3Fa;Notch_:8/;Notch_:9/GNb3Fa;Notch_:12
   rate = trans_transport_O20 * s1_trans_sO20
340. trans_transportO23: trans_GNb3Fa;Notch_:8/Fa;Notch_:9/GNb3Fa;Notch_:12 => TGN_GNb3Fa;Notch_:8/Fa;Notch_:9/GNb3Fa;Notch_:12
   rate = trans_transport_O23 * s1_trans_sO23
341. trans_transportO6: trans_;Notch_:8/GNb3Fa;Notch_:9/;Notch_:12 => TGN_;Notch_:8/GNb3Fa;Notch_:9/;Notch_:12
   rate = trans_transport_O6 * s1_trans_sO6
342. trans_transportO7: trans_;Notch_:8/GNb3Fa;Notch_:9/Fa;Notch_:12 => TGN_;Notch_:8/GNb3Fa;Notch_:9/Fa;Notch_:12
   rate = trans_transport_O7 * s1_trans_sO7
343. trans_transportO8: trans_;Notch_:8/GNb3Fa;Notch_:9/GNb3Fa;Notch_:12 => TGN_;Notch_:8/GNb3Fa;Notch_:9/GNb3Fa;Notch_:12
   rate = trans_transport_O8 * s1_trans_sO8
344. trans_transportO15: trans_Fa;Notch_:8/GNb3Fa;Notch_:9/;Notch_:12 => TGN_Fa;Notch_:8/GNb3Fa;Notch_:9/;Notch_:12
   rate = trans_transport_O15 * s1_trans_sO15
345. trans_transportO16: trans_Fa;Notch_:8/GNb3Fa;Notch_:9/Fa;Notch_:12 => TGN_Fa;Notch_:8/GNb3Fa;Notch_:9/Fa;Notch_:12
   rate = trans_transport_O16 * s1_trans_sO16
346. trans_transportO17: trans_Fa;Notch_:8/GNb3Fa;Notch_:9/GNb3Fa;Notch_:12 => TGN_Fa;Notch_:8/GNb3Fa;Notch_:9/GNb3Fa;Notch_:12
   rate = trans_transport_O17 * s1_trans_sO17
347. trans_transportO24: trans_GNb3Fa;Notch_:8/GNb3Fa;Notch_:9/;Notch_:12 => TGN_GNb3Fa;Notch_:8/GNb3Fa;Notch_:9/;Notch_:12
   rate = trans_transport_O24 * s1_trans_sO24
348. trans_transportO25: trans_GNb3Fa;Notch_:8/GNb3Fa;Notch_:9/Fa;Notch_:12 => TGN_GNb3Fa;Notch_:8/GNb3Fa;Notch_:9/Fa;Notch_:12
   rate = trans_transport_O25 * s1_trans_sO25
349. TGN_transportO0: TGN_;Notch_:8/;Notch_:9/;Notch_:12 => Sec_;Notch_:8/;Notch_:9/;Notch_:12
   rate = TGN_transport_O0 * s1_TGN_sO0
350. TGN_transportO3: TGN_;Notch_:8/Fa;Notch_:9/;Notch_:12 => Sec_;Notch_:8/Fa;Notch_:9/;Notch_:12
   rate = TGN_transport_O3 * s1_TGN_sO3
351. TGN_transportO1: TGN_;Notch_:8/;Notch_:9/Fa;Notch_:12 => Sec_;Notch_:8/;Notch_:9/Fa;Notch_:12
   rate = TGN_transport_O1 * s1_TGN_sO1
352. TGN_transportO4: TGN_;Notch_:8/Fa;Notch_:9/Fa;Notch_:12 => Sec_;Notch_:8/Fa;Notch_:9/Fa;Notch_:12
   rate = TGN_transport_O4 * s1_TGN_sO4
353. TGN_transportO2: TGN_;Notch_:8/;Notch_:9/GNb3Fa;Notch_:12 => Sec_;Notch_:8/;Notch_:9/GNb3Fa;Notch_:12
   rate = TGN_transport_O2 * s1_TGN_sO2
354. TGN_transportO5: TGN_;Notch_:8/Fa;Notch_:9/GNb3Fa;Notch_:12 => Sec_;Notch_:8/Fa;Notch_:9/GNb3Fa;Notch_:12
   rate = TGN_transport_O5 * s1_TGN_sO5
355. TGN_transportO9: TGN_Fa;Notch_:8/;Notch_:9/;Notch_:12 => Sec_Fa;Notch_:8/;Notch_:9/;Notch_:12
   rate = TGN_transport_O9 * s1_TGN_sO9
356. TGN_transportO12: TGN_Fa;Notch_:8/Fa;Notch_:9/;Notch_:12 => Sec_Fa;Notch_:8/Fa;Notch_:9/;Notch_:12
   rate = TGN_transport_O12 * s1_TGN_sO12
357. TGN_transportO10: TGN_Fa;Notch_:8/;Notch_:9/Fa;Notch_:12 => Sec_Fa;Notch_:8/;Notch_:9/Fa;Notch_:12
   rate = TGN_transport_O10 * s1_TGN_sO10
358. TGN_transportO13: TGN_Fa;Notch_:8/Fa;Notch_:9/Fa;Notch_:12 => Sec_Fa;Notch_:8/Fa;Notch_:9/Fa;Notch_:12
   rate = TGN_transport_O13 * s1_TGN_sO13
359. TGN_transportO11: TGN_Fa;Notch_:8/;Notch_:9/GNb3Fa;Notch_:12 => Sec_Fa;Notch_:8/;Notch_:9/GNb3Fa;Notch_:12
   rate = TGN_transport_O11 * s1_TGN_sO11
360. TGN_transportO14: TGN_Fa;Notch_:8/Fa;Notch_:9/GNb3Fa;Notch_:12 => Sec_Fa;Notch_:8/Fa;Notch_:9/GNb3Fa;Notch_:12
   rate = TGN_transport_O14 * s1_TGN_sO14
361. TGN_transportO18: TGN_GNb3Fa;Notch_:8/;Notch_:9/;Notch_:12 => Sec_GNb3Fa;Notch_:8/;Notch_:9/;Notch_:12
   rate = TGN_transport_O18 * s1_TGN_sO18
362. TGN_transportO21: TGN_GNb3Fa;Notch_:8/Fa;Notch_:9/;Notch_:12 => Sec_GNb3Fa;Notch_:8/Fa;Notch_:9/;Notch_:12
   rate = TGN_transport_O21 * s1_TGN_sO21
363. TGN_transportO19: TGN_GNb3Fa;Notch_:8/;Notch_:9/Fa;Notch_:12 => Sec_GNb3Fa;Notch_:8/;Notch_:9/Fa;Notch_:12
   rate = TGN_transport_O19 * s1_TGN_sO19
364. TGN_transportO22: TGN_GNb3Fa;Notch_:8/Fa;Notch_:9/Fa;Notch_:12 => Sec_GNb3Fa;Notch_:8/Fa;Notch_:9/Fa;Notch_:12
   rate = TGN_transport_O22 * s1_TGN_sO22
365. TGN_transportO20: TGN_GNb3Fa;Notch_:8/;Notch_:9/GNb3Fa;Notch_:12 => Sec_GNb3Fa;Notch_:8/;Notch_:9/GNb3Fa;Notch_:12
   rate = TGN_transport_O20 * s1_TGN_sO20
366. TGN_transportO23: TGN_GNb3Fa;Notch_:8/Fa;Notch_:9/GNb3Fa;Notch_:12 => Sec_GNb3Fa;Notch_:8/Fa;Notch_:9/GNb3Fa;Notch_:12
   rate = TGN_transport_O23 * s1_TGN_sO23
367. TGN_transportO6: TGN_;Notch_:8/GNb3Fa;Notch_:9/;Notch_:12 => Sec_;Notch_:8/GNb3Fa;Notch_:9/;Notch_:12
   rate = TGN_transport_O6 * s1_TGN_sO6
368. TGN_transportO7: TGN_;Notch_:8/GNb3Fa;Notch_:9/Fa;Notch_:12 => Sec_;Notch_:8/GNb3Fa;Notch_:9/Fa;Notch_:12
   rate = TGN_transport_O7 * s1_TGN_sO7
369. TGN_transportO8: TGN_;Notch_:8/GNb3Fa;Notch_:9/GNb3Fa;Notch_:12 => Sec_;Notch_:8/GNb3Fa;Notch_:9/GNb3Fa;Notch_:12
   rate = TGN_transport_O8 * s1_TGN_sO8
370. TGN_transportO15: TGN_Fa;Notch_:8/GNb3Fa;Notch_:9/;Notch_:12 => Sec_Fa;Notch_:8/GNb3Fa;Notch_:9/;Notch_:12
   rate = TGN_transport_O15 * s1_TGN_sO15
371. TGN_transportO16: TGN_Fa;Notch_:8/GNb3Fa;Notch_:9/Fa;Notch_:12 => Sec_Fa;Notch_:8/GNb3Fa;Notch_:9/Fa;Notch_:12
   rate = TGN_transport_O16 * s1_TGN_sO16
372. TGN_transportO17: TGN_Fa;Notch_:8/GNb3Fa;Notch_:9/GNb3Fa;Notch_:12 => Sec_Fa;Notch_:8/GNb3Fa;Notch_:9/GNb3Fa;Notch_:12
   rate = TGN_transport_O17 * s1_TGN_sO17
373. TGN_transportO24: TGN_GNb3Fa;Notch_:8/GNb3Fa;Notch_:9/;Notch_:12 => Sec_GNb3Fa;Notch_:8/GNb3Fa;Notch_:9/;Notch_:12
   rate = TGN_transport_O24 * s1_TGN_sO24
374. TGN_transportO25: TGN_GNb3Fa;Notch_:8/GNb3Fa;Notch_:9/Fa;Notch_:12 => Sec_GNb3Fa;Notch_:8/GNb3Fa;Notch_:9/Fa;Notch_:12
   rate = TGN_transport_O25 * s1_TGN_sO25
375. r1_1: Sec_;Notch_:8/;Notch_:9/;Notch_:12 <=> Notch (unknown)
   rate = s1_Sec_sO0 * transport_Notch_s1_Sec_sO0
376. r1_2: Sec_;Notch_:8/Fa;Notch_:9/;Notch_:12 <=> Notch (unknown)
   rate = s1_Sec_sO3 * transport_Notch_s1_Sec_sO3
377. r1_3: Sec_;Notch_:8/;Notch_:9/Fa;Notch_:12 <=> Notch (unknown)
   rate = s1_Sec_sO1 * transport_Notch_s1_Sec_sO1
378. r1_4: Sec_;Notch_:8/Fa;Notch_:9/Fa;Notch_:12 <=> Notch (unknown)
   rate = s1_Sec_sO4 * transport_Notch_s1_Sec_sO4
379. r1_5: Sec_;Notch_:8/;Notch_:9/GNb3Fa;Notch_:12 <=> Notch (unknown)
   rate = s1_Sec_sO2 * transport_Notch_s1_Sec_sO2
380. r1_6: Sec_;Notch_:8/Fa;Notch_:9/GNb3Fa;Notch_:12 <=> Notch (unknown)
   rate = s1_Sec_sO5 * transport_Notch_s1_Sec_sO5
381. r1_7: Sec_Fa;Notch_:8/;Notch_:9/;Notch_:12 <=> Notch (unknown)
   rate = s1_Sec_sO9 * transport_Notch_s1_Sec_sO9
382. r1_8: Sec_Fa;Notch_:8/Fa;Notch_:9/;Notch_:12 <=> Notch (unknown)
   rate = s1_Sec_sO12 * transport_Notch_s1_Sec_sO12
383. r1_9: Sec_Fa;Notch_:8/;Notch_:9/Fa;Notch_:12 <=> Notch (unknown)
   rate = s1_Sec_sO10 * transport_Notch_s1_Sec_sO10
384. r1_10: Sec_Fa;Notch_:8/Fa;Notch_:9/Fa;Notch_:12 <=> Notch (unknown)
   rate = s1_Sec_sO13 * transport_Notch_s1_Sec_sO13
385. r1_11: Sec_Fa;Notch_:8/;Notch_:9/GNb3Fa;Notch_:12 <=> Notch (unknown)
   rate = s1_Sec_sO11 * transport_Notch_s1_Sec_sO11
386. r1_12: Sec_Fa;Notch_:8/Fa;Notch_:9/GNb3Fa;Notch_:12 <=> Notch (unknown)
   rate = s1_Sec_sO14 * transport_Notch_s1_Sec_sO14
387. r1_13: Sec_GNb3Fa;Notch_:8/;Notch_:9/;Notch_:12 <=> Notch (unknown)
   rate = s1_Sec_sO18 * transport_Notch_s1_Sec_sO18
388. r1_14: Sec_GNb3Fa;Notch_:8/Fa;Notch_:9/;Notch_:12 <=> Notch (unknown)
   rate = s1_Sec_sO21 * transport_Notch_s1_Sec_sO21
389. r1_15: Sec_GNb3Fa;Notch_:8/;Notch_:9/Fa;Notch_:12 <=> Notch (unknown)
   rate = s1_Sec_sO19 * transport_Notch_s1_Sec_sO19
390. r1_16: Sec_GNb3Fa;Notch_:8/Fa;Notch_:9/Fa;Notch_:12 <=> Notch (unknown)
   rate = s1_Sec_sO22 * transport_Notch_s1_Sec_sO22
391. r1_17: Sec_GNb3Fa;Notch_:8/;Notch_:9/GNb3Fa;Notch_:12 <=> Notch (unknown)
   rate = s1_Sec_sO20 * transport_Notch_s1_Sec_sO20
392. r1_18: Sec_GNb3Fa;Notch_:8/Fa;Notch_:9/GNb3Fa;Notch_:12 <=> Notch (unknown)
   rate = s1_Sec_sO23 * transport_Notch_s1_Sec_sO23
393. r1_19: Sec_;Notch_:8/GNb3Fa;Notch_:9/;Notch_:12 <=> Notch (unknown)
   rate = s1_Sec_sO6 * transport_Notch_s1_Sec_sO6
394. r1_20: Sec_;Notch_:8/GNb3Fa;Notch_:9/Fa;Notch_:12 <=> Notch (unknown)
   rate = s1_Sec_sO7 * transport_Notch_s1_Sec_sO7
395. r1_21: Sec_;Notch_:8/GNb3Fa;Notch_:9/GNb3Fa;Notch_:12 <=> Notch (unknown)
   rate = s1_Sec_sO8 * transport_Notch_s1_Sec_sO8
396. r1_22: Sec_Fa;Notch_:8/GNb3Fa;Notch_:9/;Notch_:12 <=> Notch (unknown)
   rate = s1_Sec_sO15 * transport_Notch_s1_Sec_sO15
397. r1_23: Sec_Fa;Notch_:8/GNb3Fa;Notch_:9/Fa;Notch_:12 <=> Notch (unknown)
   rate = s1_Sec_sO16 * transport_Notch_s1_Sec_sO16
398. r1_24: Sec_Fa;Notch_:8/GNb3Fa;Notch_:9/GNb3Fa;Notch_:12 <=> Notch (unknown)
   rate = s1_Sec_sO17 * transport_Notch_s1_Sec_sO17
399. r1_25: Sec_GNb3Fa;Notch_:8/GNb3Fa;Notch_:9/;Notch_:12 <=> Notch (unknown)
   rate = s1_Sec_sO24 * transport_Notch_s1_Sec_sO24
400. r1_26: Sec_GNb3Fa;Notch_:8/GNb3Fa;Notch_:9/Fa;Notch_:12 <=> Notch (unknown)
   rate = s1_Sec_sO25 * transport_Notch_s1_Sec_sO25
401. s_gly0: Notch_ => cis_;Notch_:8/;Notch_:9/;Notch_:12
   rate = s1

Parameters
kcatp_r8 = 0.5; kM_r8_s15 = 1; kcatn_r8 = 1.5; kM_r8_s19 = 2; kM_r8_s63 = 1.5; kcatp_r9 = 1.5; kM_r9_s7 = 1; kcatn_r9 = 0.04; kM_r9_s22 = 0.05; kass_r10 = 2; kdiss_r10 = 0.01; kI_r10_s25 = 1
kcatp_r11 = 0.5; kM_r11_s32 = 1; kcatn_r11 = 0.5; kM_r11_s26 = 1.5; kM_r11_s28 = 1; kass_r13 = 0.5; kdiss_r13 = 2; kcatp_r16 = 1; kcatn_r16 = 1; kM_r16_s39 = 1; ki_r16_s39 = 1; kass_r17 = 1.5
kdiss_r17 = 1.5; kcatp_r18 = 1; kcatn_r18 = 1.5; kM_r18_s4 = 1; ki_r18_s4 = 1.5; kass_r21 = 1.5; kdiss_r21 = 1.5; kI_r21_s2 = 1.5; kcatp_r25 = 1; kM_r25_s53 = 1.5; kcatn_r25 = 1.5; kM_r25_s60 = 1.25
kM_r25_s15 = 1.5; kcatp_r26 = 0.5; kM_r26_s25 = 1.7; kcatn_r26 = 1; kM_r26_s64 = 1.61; kcatp_r28 = 1.71; kcatn_r28 = 1.48; kM_r28_s41 = 1.64; ki_r28_s41 = 1.28; kcatp_r29 = 1.86; kM_r29_s67 = 1.61; kcatn_r29 = 1.78
kM_r29_s18 = 0.15; kM_r29_s15 = 1.87; kass_r30 = 1.95; kass_r31 = 0.055; kdiss_r31 = 2; kass_re16 = 0.004; kdiss_re16 = 2; kI_re16_s81 = 0.00594; OFUT1_kf_OR0_0 = 1 60*second^-1; OFUT1_Km_OR0_0 = 1 litre^-1 10^-6 mole; OFUT1_kf_OR0_1 = 1 60*second^-1; OFUT1_Km_OR0_1 = 1 litre^-1 10^-6 mole
OFUT1_kf_OR0_2 = 1 60*second^-1; OFUT1_Km_OR0_2 = 1 litre^-1 10^-6 mole; OFUT1_kf_OR0_3 = 1 60*second^-1; OFUT1_Km_OR0_3 = 1 litre^-1 10^-6 mole; OFUT1_kf_OR0_4 = 1 60*second^-1; OFUT1_Km_OR0_4 = 1 litre^-1 10^-6 mole; OFUT1_kf_OR0_5 = 1 60*second^-1; OFUT1_Km_OR0_5 = 1 litre^-1 10^-6 mole; OFUT1_kf_OR0_6 = 1 60*second^-1; OFUT1_Km_OR0_6 = 1 litre^-1 10^-6 mole; OFUT1_kf_OR0_7 = 1 60*second^-1; OFUT1_Km_OR0_7 = 1 litre^-1 10^-6 mole
OFUT1_kf_OR0_8 = 1 60*second^-1; OFUT1_Km_OR0_8 = 1 litre^-1 10^-6 mole; Fringe_kf_OR1_0 = 1 60*second^-1; Fringe_Km_OR1_0 = 1 litre^-1 10^-6 mole; Fringe_kf_OR1_1 = 1 60*second^-1; Fringe_Km_OR1_1 = 1 litre^-1 10^-6 mole; Fringe_kf_OR1_2 = 1 60*second^-1; Fringe_Km_OR1_2 = 1 litre^-1 10^-6 mole; Fringe_kf_OR1_3 = 1 60*second^-1; Fringe_Km_OR1_3 = 1 litre^-1 10^-6 mole; Fringe_kf_OR1_4 = 1 60*second^-1; Fringe_Km_OR1_4 = 1 litre^-1 10^-6 mole
Fringe_kf_OR1_5 = 1 60*second^-1; Fringe_Km_OR1_5 = 1 litre^-1 10^-6 mole; Fringe_kf_OR1_6 = 1 60*second^-1; Fringe_Km_OR1_6 = 1 litre^-1 10^-6 mole; Fringe_kf_OR1_7 = 1 60*second^-1; Fringe_Km_OR1_7 = 1 litre^-1 10^-6 mole; OFUT1_kf_OR2_0 = 1 60*second^-1; OFUT1_Km_OR2_0 = 1 litre^-1 10^-6 mole; OFUT1_kf_OR2_1 = 1 60*second^-1; OFUT1_Km_OR2_1 = 1 litre^-1 10^-6 mole; OFUT1_kf_OR2_2 = 1 60*second^-1; OFUT1_Km_OR2_2 = 1 litre^-1 10^-6 mole
OFUT1_kf_OR2_3 = 1 60*second^-1; OFUT1_Km_OR2_3 = 1 litre^-1 10^-6 mole; OFUT1_kf_OR2_4 = 1 60*second^-1; OFUT1_Km_OR2_4 = 1 litre^-1 10^-6 mole; OFUT1_kf_OR2_5 = 1 60*second^-1; OFUT1_Km_OR2_5 = 1 litre^-1 10^-6 mole; OFUT1_kf_OR2_6 = 1 60*second^-1; OFUT1_Km_OR2_6 = 1 litre^-1 10^-6 mole; OFUT1_kf_OR2_7 = 1 60*second^-1; OFUT1_Km_OR2_7 = 1 litre^-1 10^-6 mole; OFUT1_kf_OR2_8 = 1 60*second^-1; OFUT1_Km_OR2_8 = 1 litre^-1 10^-6 mole
Fringe_kf_OR3_0 = 1 60*second^-1; Fringe_Km_OR3_0 = 1 litre^-1 10^-6 mole; Fringe_kf_OR3_1 = 1 60*second^-1; Fringe_Km_OR3_1 = 1 litre^-1 10^-6 mole; Fringe_kf_OR3_2 = 1 60*second^-1; Fringe_Km_OR3_2 = 1 litre^-1 10^-6 mole; Fringe_kf_OR3_3 = 1 60*second^-1; Fringe_Km_OR3_3 = 1 litre^-1 10^-6 mole; Fringe_kf_OR3_4 = 1 60*second^-1; Fringe_Km_OR3_4 = 1 litre^-1 10^-6 mole; Fringe_kf_OR3_5 = 1 60*second^-1; Fringe_Km_OR3_5 = 1 litre^-1 10^-6 mole
Fringe_kf_OR3_6 = 1 60*second^-1; Fringe_Km_OR3_6 = 1 litre^-1 10^-6 mole; Fringe_kf_OR3_7 = 1 60*second^-1; Fringe_Km_OR3_7 = 1 litre^-1 10^-6 mole; OFUT1_kf_OR4_0 = 1 60*second^-1; OFUT1_Km_OR4_0 = 1 litre^-1 10^-6 mole; OFUT1_kf_OR4_1 = 1 60*second^-1; OFUT1_Km_OR4_1 = 1 litre^-1 10^-6 mole; OFUT1_kf_OR4_2 = 1 60*second^-1; OFUT1_Km_OR4_2 = 1 litre^-1 10^-6 mole; OFUT1_kf_OR4_3 = 1 60*second^-1; OFUT1_Km_OR4_3 = 1 litre^-1 10^-6 mole
OFUT1_kf_OR4_4 = 1 60*second^-1; OFUT1_Km_OR4_4 = 1 litre^-1 10^-6 mole; OFUT1_kf_OR4_5 = 1 60*second^-1; OFUT1_Km_OR4_5 = 1 litre^-1 10^-6 mole; OFUT1_kf_OR4_6 = 1 60*second^-1; OFUT1_Km_OR4_6 = 1 litre^-1 10^-6 mole; OFUT1_kf_OR4_7 = 1 60*second^-1; OFUT1_Km_OR4_7 = 1 litre^-1 10^-6 mole; OFUT1_kf_OR4_8 = 1 60*second^-1; OFUT1_Km_OR4_8 = 1 litre^-1 10^-6 mole; Fringe_kf_OR5_0 = 1 60*second^-1; Fringe_Km_OR5_0 = 1 litre^-1 10^-6 mole
Fringe_kf_OR5_1 = 1 60*second^-1; Fringe_Km_OR5_1 = 1 litre^-1 10^-6 mole; Fringe_kf_OR5_2 = 1 60*second^-1; Fringe_Km_OR5_2 = 1 litre^-1 10^-6 mole; Fringe_kf_OR5_3 = 1 60*second^-1; Fringe_Km_OR5_3 = 1 litre^-1 10^-6 mole; Fringe_kf_OR5_4 = 1 60*second^-1; Fringe_Km_OR5_4 = 1 litre^-1 10^-6 mole; Fringe_kf_OR5_5 = 1 60*second^-1; Fringe_Km_OR5_5 = 1 litre^-1 10^-6 mole; Fringe_kf_OR5_6 = 1 60*second^-1; Fringe_Km_OR5_6 = 1 litre^-1 10^-6 mole
Fringe_kf_OR5_7 = 1 60*second^-1; Fringe_Km_OR5_7 = 1 litre^-1 10^-6 mole; cis_transport_O0 = 0.18 60*second^-1; cis_transport_O3 = 0.18 60*second^-1; cis_transport_O1 = 0.18 60*second^-1; cis_transport_O4 = 0.18 60*second^-1; cis_transport_O2 = 0.18 60*second^-1; cis_transport_O5 = 0.18 60*second^-1; cis_transport_O9 = 0.18 60*second^-1; cis_transport_O12 = 0.18 60*second^-1; cis_transport_O10 = 0.18 60*second^-1; cis_transport_O13 = 0.18 60*second^-1
cis_transport_O11 = 0.18 60*second^-1; cis_transport_O14 = 0.18 60*second^-1; cis_transport_O18 = 0.18 60*second^-1; cis_transport_O21 = 0.18 60*second^-1; cis_transport_O19 = 0.18 60*second^-1; cis_transport_O22 = 0.18 60*second^-1; cis_transport_O20 = 0.18 60*second^-1; cis_transport_O23 = 0.18 60*second^-1; cis_transport_O6 = 0.18 60*second^-1; cis_transport_O7 = 0.18 60*second^-1; cis_transport_O8 = 0.18 60*second^-1; cis_transport_O15 = 0.18 60*second^-1
cis_transport_O16 = 0.18 60*second^-1; cis_transport_O17 = 0.18 60*second^-1; cis_transport_O24 = 0.18 60*second^-1; cis_transport_O25 = 0.18 60*second^-1; medial_transport_O0 = 0.18 60*second^-1; medial_transport_O3 = 0.18 60*second^-1; medial_transport_O1 = 0.18 60*second^-1; medial_transport_O4 = 0.18 60*second^-1; medial_transport_O2 = 0.18 60*second^-1; medial_transport_O5 = 0.18 60*second^-1; medial_transport_O9 = 0.18 60*second^-1; medial_transport_O12 = 0.18 60*second^-1
medial_transport_O10 = 0.18 60*second^-1; medial_transport_O13 = 0.18 60*second^-1; medial_transport_O11 = 0.18 60*second^-1; medial_transport_O14 = 0.18 60*second^-1; medial_transport_O18 = 0.18 60*second^-1; medial_transport_O21 = 0.18 60*second^-1; medial_transport_O19 = 0.18 60*second^-1; medial_transport_O22 = 0.18 60*second^-1; medial_transport_O20 = 0.18 60*second^-1; medial_transport_O23 = 0.18 60*second^-1; medial_transport_O6 = 0.18 60*second^-1; medial_transport_O7 = 0.18 60*second^-1
medial_transport_O8 = 0.18 60*second^-1; medial_transport_O15 = 0.18 60*second^-1; medial_transport_O16 = 0.18 60*second^-1; medial_transport_O17 = 0.18 60*second^-1; medial_transport_O24 = 0.18 60*second^-1; medial_transport_O25 = 0.18 60*second^-1; trans_transport_O0 = 0.18 60*second^-1; trans_transport_O3 = 0.18 60*second^-1; trans_transport_O1 = 0.18 60*second^-1; trans_transport_O4 = 0.18 60*second^-1; trans_transport_O2 = 0.18 60*second^-1; trans_transport_O5 = 0.18 60*second^-1
trans_transport_O9 = 0.18 60*second^-1; trans_transport_O12 = 0.18 60*second^-1; trans_transport_O10 = 0.18 60*second^-1; trans_transport_O13 = 0.18 60*second^-1; trans_transport_O11 = 0.18 60*second^-1; trans_transport_O14 = 0.18 60*second^-1; trans_transport_O18 = 0.18 60*second^-1; trans_transport_O21 = 0.18 60*second^-1; trans_transport_O19 = 0.18 60*second^-1; trans_transport_O22 = 0.18 60*second^-1; trans_transport_O20 = 0.18 60*second^-1; trans_transport_O23 = 0.18 60*second^-1
trans_transport_O6 = 0.18 60*second^-1; trans_transport_O7 = 0.18 60*second^-1; trans_transport_O8 = 0.18 60*second^-1; trans_transport_O15 = 0.18 60*second^-1; trans_transport_O16 = 0.18 60*second^-1; trans_transport_O17 = 0.18 60*second^-1; trans_transport_O24 = 0.18 60*second^-1; trans_transport_O25 = 0.18 60*second^-1; TGN_transport_O0 = 0.18 60*second^-1; TGN_transport_O3 = 0.18 60*second^-1; TGN_transport_O1 = 0.18 60*second^-1; TGN_transport_O4 = 0.18 60*second^-1
TGN_transport_O2 = 0.18 60*second^-1; TGN_transport_O5 = 0.18 60*second^-1; TGN_transport_O9 = 0.18 60*second^-1; TGN_transport_O12 = 0.18 60*second^-1; TGN_transport_O10 = 0.18 60*second^-1; TGN_transport_O13 = 0.18 60*second^-1; TGN_transport_O11 = 0.18 60*second^-1; TGN_transport_O14 = 0.18 60*second^-1; TGN_transport_O18 = 0.18 60*second^-1; TGN_transport_O21 = 0.18 60*second^-1; TGN_transport_O19 = 0.18 60*second^-1; TGN_transport_O22 = 0.18 60*second^-1
TGN_transport_O20 = 0.18 60*second^-1; TGN_transport_O23 = 0.18 60*second^-1; TGN_transport_O6 = 0.18 60*second^-1; TGN_transport_O7 = 0.18 60*second^-1; TGN_transport_O8 = 0.18 60*second^-1; TGN_transport_O15 = 0.18 60*second^-1; TGN_transport_O16 = 0.18 60*second^-1; TGN_transport_O17 = 0.18 60*second^-1; TGN_transport_O24 = 0.18 60*second^-1; TGN_transport_O25 = 0.18 60*second^-1; transport_Notch_s1_Sec_sO0 = 0.5; transport_Notch_s1_Sec_sO3 = 0.5
transport_Notch_s1_Sec_sO1 = 0.5; transport_Notch_s1_Sec_sO4 = 0.5; transport_Notch_s1_Sec_sO2 = 0.5; transport_Notch_s1_Sec_sO5 = 0.5; transport_Notch_s1_Sec_sO9 = 0.5; transport_Notch_s1_Sec_sO12 = 0.5; transport_Notch_s1_Sec_sO10 = 0.5; transport_Notch_s1_Sec_sO13 = 0.5; transport_Notch_s1_Sec_sO11 = 0.5; transport_Notch_s1_Sec_sO14 = 0.5; transport_Notch_s1_Sec_sO18 = 0.5; transport_Notch_s1_Sec_sO21 = 0.5
transport_Notch_s1_Sec_sO19 = 0.5; transport_Notch_s1_Sec_sO22 = 0.5; transport_Notch_s1_Sec_sO20 = 0.5; transport_Notch_s1_Sec_sO23 = 0.5; transport_Notch_s1_Sec_sO6 = 0.5; transport_Notch_s1_Sec_sO7 = 0.5; transport_Notch_s1_Sec_sO8 = 0.5; transport_Notch_s1_Sec_sO15 = 0.5; transport_Notch_s1_Sec_sO16 = 0.5; transport_Notch_s1_Sec_sO17 = 0.5; transport_Notch_s1_Sec_sO24 = 0.5; transport_Notch_s1_Sec_sO25 = 0.5